An enzyme

The enzyme described above: Transferred to 1.13.99.1
EC 1.99.2.6
Class: Oxidoreductases > Other enzymes using O2 as oxidant (deleted subclass) > Oxygenases (now covered by EC 1.13)

Comment:
  Transferred entry: Now EC 1.13.99.1, inositol oxygenase

History:
  EC 1.99.2.6 created 1961, deleted 1965
